A KEGG ortholog group

Name of this ortholog: metalloprotease TIKI
KEGG ortholog K25185
Symbol: TRABD2
EC: 3.4.-.-

Genes in model organisms:
Homo sapiens (human): TRABD2A, TRABD2B
Mus musculus (house mouse): Trabd2b
Caenorhabditis elegans (nematode): C05G5.5
Rattus norvegicus (rat): Trabd2b
